Curated chemical-gene interactions, Comparative Toxicogenomics Database
Organism: Callithrix jacchus

The compound results in increased expression of mRNA:
- CYP1A2 (PMID 9364010)

Compound: Polychlorinated Biphenyls (MeSH D011078)
